Relations of Homo sapiens CCDC106 in Comparative Toxicogenomics Database, through Pathway Commons
Gene-to-gene relations here were derived automatically, often by joining two papers through a shared chemical. They need not mean that one gene acts on the other.

CCDC106 has its expression controlled by TGFB1 [PMID 30165855].
CCDC106 is affected by 17beta-estradiol [PMID 30165855]; Arsenic [PMID 25304211]; FR900359 [PMID 37730182]; N(alpha)-methyl-L-tryptophan [PMID 31054353]; N-Nitrosopyrrolidine [PMID 32234424]; Resveratrol [PMID 23557933]; aristolochic acid A [PMID 33212167]; atrazine [PMID 22378314]; bisphenol A [PMID 31601247]; cisplatin [PMID 27392435]; diazinon [PMID 22964155]; doxorubicin [PMID 29803840]; mancozeb [PMID 33396126]; urethane [PMID 28818685].